The Artificial Fluorine-based Macrocyclic Channel (FMC) Family (TC 1.D.201)

Transporter Classification Database family. Class 1: Channels/Pores; subclass 1.D: Non-Ribosomally Synthesized Channels.

The Artificial Fluorine-based Macrocyclic Channel (FMC) Family Ultrafast water permeation in aquaporins is promoted by their hydrophobic interior surfaces. Polytetrafluoroethylene has a dense fluorine surface, leading to its strong water repellence. Itoh et al. 2022 reported a series of fluorous oligoamide nanorings with interior diameters ranging from 0.9 to 1.9 nanometers. These nanorings undergo supramolecular polymerization in phospholipid bilayer membranes to form fluorous nanochannels, the interior walls of which are densely covered with fluorine atoms. The nanochannel with the smallest diameter exhibits a water permeation flux that is two orders of magnitude greater than those of aquaporins and carbon nanotubes. These nanochannels exhibits negligible chloride ion (Cl-) permeability caused by a powerful electrostatic barrier provided by the electrostatically negative fluorous interior surface. Thus, this nanochannel is expected to show nearly perfect salt reflectance for desalination (Itoh et al. 2022).